Regulon: MurR regulon
Organism: Lactobacillus johnsonii NCC 533
Source: RegPrecise 3
Regulator type: Transcription factor
Size: 4 genes in 1 operons
Method: comparative genomics reconstruction; positions are relative to the first gene's start codon
Biological process: N-acetylmuramate utilization
Effector: N-acetylmuramate-6-phosphate
Regulator family: RpiR
Regulator locus tag: LJ1817
Regulog: MurR - Lactobacillaceae

Regulated operons:
- murP-murQ-murX-murR. Site: ATGAAACATTTTTACAT at -36 (score 5.7). Genes: murP (LJ1820): MurNAc-specific PTS system, EIIBC component; murQ (LJ1819): N-acetylmuramic acid 6-phosphate etherase (EC 4.2.-.-); murX (LJ1818): Predicted outer membrane protein; murR (LJ1817): N-acetylmuramate utilization transcriptional regulator MurR, RpiR family.
